Ticam1: innate immunity interactions
Curated in InnateDB. Organism: Mus musculus.

- Bcl2 interacts with Ticam1 (physical association). coimmunoprecipitation, macrophage, ascites, PMID 18772134; affinity chromatography technology, PMID 18772134
- Btk interacts with Ticam1 (physical association). anti bait coimmunoprecipitation, macrophage, PMID 21441935; anti tag coimmunoprecipitation, epithelial cell, embryonic kidney cell line, PMID 21441935
- Cblb interacts with Ticam1 (physical association). coimmunoprecipitation, peritoneal macrophage, PMID 20639876; anti bait coimmunoprecipitation, macrophage, bone marrow, PMID 20639876; anti tag coimmunoprecipitation, epithelial cell, embryonic kidney cell line, PMID 20639876; affinity chromatography technology, PMID 20639876
- Complex of 10 interactors (physical association). anti bait coimmunoprecipitation, macrophage, bone marrow, PMID 19898473
- Complex of 10 interactors (physical association; Tlr4 dna). anti bait coimmunoprecipitation, macrophage, ascites, PMID 21911421
- Complex of 3 interactors (physical association). anti bait coimmunoprecipitation, macrophage, ascites, PMID 25736436
- Complex of 4 interactors (physical association). anti bait coimmunoprecipitation, dendritic cell, PMID 21703541
- Complex of 4 interactors (physical association). anti bait coimmunoprecipitation, fibroblast, embryonic fibroblast cell line, PMID 27631700
- Complex of 5 interactors (physical association). anti bait coimmunoprecipitation, macrophage, ascites, PMID 21911421
- Complex of 7 interactors (physical association). anti bait coimmunoprecipitation, macrophage, ascites, PMID 19898473
- Ddx1 physically interacts with Ticam1 (physical interaction). anti tag coimmunoprecipitation, PMID 21703541
- Ddx21 physically interacts with Ticam1 (physical interaction). anti tag coimmunoprecipitation, PMID 21703541
- Dhx36 physically interacts with Ticam1 (physical interaction). anti tag coimmunoprecipitation, PMID 21703541
- Irf3 physically interacts with Ticam1 (physical interaction). coimmunoprecipitation, macrophage, ascites, PMID 17327220
- Ripk3 interacts with Ticam1 (physical association). anti tag coimmunoprecipitation, macrophage, ascites, PMID 22123964
- Syk interacts with Ticam1 (physical association). coimmunoprecipitation, peritoneal macrophage, PMID 20639876; anti bait coimmunoprecipitation, macrophage, bone marrow, PMID 20639876
- Tank physically interacts with Ticam1 (physical interaction). coimmunoprecipitation, macrophage, ascites, PMID 17327220
- Ticam1 interacts with Becn1 (physical association). coimmunoprecipitation, macrophage, ascites, PMID 18772134; affinity chromatography technology, PMID 18772134
- Ticam1 interacts with Il17rd (physical association). anti tag coimmunoprecipitation, epithelial cell, embryonic kidney cell line, PMID 25808990
- Ticam1 interacts with Rnf41 (physical association). coimmunoprecipitation, peritoneal macrophage, peritoneum, PMID 19483718; affinity chromatography technology, PMID 19483718
- Ticam1 interacts with Tbk1 (physical association). coimmunoprecipitation, macrophage, bone marrow, PMID 20100929; anti bait coimmunoprecipitation, macrophage, PMID 21441935; anti bait coimmunoprecipitation, PMID 22454496
- Ticam1 interacts with Tmem173 (physical association). pull down, epithelial cell, embryonic kidney cell line, PMID 27631700
- Ticam1 interacts with Trafd1 (physical association). anti tag coimmunoprecipitation, epithelial cell, kidney cell line, PMID 18849341
- Ticam1 physically interacts with Tbk1 (physical interaction). coimmunoprecipitation, macrophage, ascites, PMID 17327220
- Tlr3 physically interacts with Ticam1 (physical interaction). anti tag coimmunoprecipitation, kidney cell line, PMID 15064760
- Tlr4 interacts with Ticam1 (physical association). coimmunoprecipitation, macrophage, ascites, PMID 18772134; coimmunoprecipitation, macrophage, ascites, PMID 19265160; affinity chromatography technology, PMID 19898473; affinity chromatography technology, PMID 18772134
- Traf3 physically interacts with Ticam1 (physical interaction). coimmunoprecipitation, macrophage, ascites, PMID 16306937; coimmunoprecipitation, macrophage, ascites, PMID 17327220; pull down, PMID 19898473
- Traf6 physically interacts with Ticam1 (physical interaction). coimmunoprecipitation, peritoneal macrophage, peritoneal cavity, PMID 14530355; pull down, PMID 19898473